MNXR160002: O-antigen group O:50 polymerase yielding a short O antigen length (15 repeat units)

Reaction: Periplasmic O antigen group O:50 polysaccharide with a short chain length (15 repeat units) + 4 undecaprenyl diphosphate = 5 Cytoplasmic O antigen group O:18 repeat unit on undecaprenyl diphosphate carrier
Not balanced or not checked.
Compounds:
- Periplasmic O antigen group O:50 polysaccharide with a short chain length (15 repeat units) (MNXM1092359; biggM:OA50_ST)
- undecaprenyl diphosphate (MNXM1364680; chebi:53042), C55H92O7P2, charge 0, SMILES CC(C)=CCCC(C)=CCCC(C)=CCCC(C)=CCCC(C)=CCCC(C)=CCCC(C)=CCCC(C)=CCCC(C)=CCCC(C)=CCCC(C)=CCOP(=O)(O)OP(=O)(O)O
- Cytoplasmic O antigen group O:18 repeat unit on undecaprenyl diphosphate carrier (MNXM1094357; biggM:udcdpgalnac_a13_gal_b1_3_b13_gal_a12)

The same reaction in each source database:
- BiGG OA50PST (O-antigen group O:50 polymerase yielding a short O antigen length (15 repeat units)): 4 Undecaprenyl diphosphate + Periplasmic O antigen group O:50 polysaccharide with a short chain length (15 repeat units) = 5 Cytoplasmic O antigen group O:18 repeat unit on undecaprenyl diphosphate carrier
